Automatic matches of the figure's words to Homo sapiens gene names (unchecked): ISYNA1, IP6K2, IP6K1, IP6K3, INPP1, PDK1, IPMK, PTEN

Caption: Main metabolic pathways related to myo-inositol transformation inside the cell. Myo-Ins is obtained from external sources (food) and produced by a biosynthetic pathway departing from glucose (Glu) and glucose-6-phosphate (Glu6p). Under the catalytic activity of myo-inositol-1-phosphate synthase 1 (MIPS1)—encoded by the ISYNA1 gene—Glu6p is converted into inositol-1-phosphate (InsP1) and then dephosphorylated to myo-Ins under the action of inositol monophosphatase-1 (IMPA). Myo-Ins activates p53 synthesis, which in turn reinforce ISYNA1 expression, according to a positive regulatory loop. Myo-Ins can be converted into scyllo-Ins (sINS) or D-chiro-inositol (DCI) under the action of an insulin-dependent, tissue-specific epimerase. D-chiro-Ins and myo-Ins are incorporated as inositol phosphoglycan (IPG) in glycosylphosphatidylinositol-anchored proteins (GPI). Myo-Ins can be converted into phosphatidylinositol (PI) under the activity of phosphatidylinositol synthase (PIS) in presence of CDP-diacylglycerol—inositol 3-phosphatidyltransferase (CDP). The intervention of phosphatidyl-inositol kinase-4 (PI4K) leads to the synthesis of phospathidyl-inositol-4,5-phosphate (PIP2). PIP2 is transformed by phospholipase-C (PLC) into 1,2-diacylglycerol (DAG)—that in turn activates protein kinase C (PKC)–and 1,4,5-trisphosphate (InsP3). By binding to specific InsP3-receptors, InsP3 induces calcium release from the endoplasmic reticulum (ER). PIP2 can be converted to phosphatidylinositol- 3,4,5 –trisphosphate (PIP3) by the activity of the class I phosphoinositide 3-kinases (PI3K). PIP3 formation is antagonized by the phosphatase and tensin homolog (PTEN), which acts by removing a phosphate group. PIP3 promotes the recruitment of (Akt) close to the membrane where the activity of 3-phosphoinositide-dependent protein kinase-1 (PDK1) catalyzes the phosphorylation of protein kinase B (PKB, also known as Akt) to produce pAkt. InsP3 can be de-phosphorylated by inositol polyphosphate 1-phosphatase (INPP), yielding inositol-2-phosphate (InsP2) and probably inositol-1-phosphate (InsP1). Alternatively, InsP3 can be phosphorylated by inositol polyphosphate multikinase (IPMK) into inositol-4-phosphate (InsP4), inositol-5-phosphate (Insp5), and finally, into inositol-6-phosphate (InsP6). From here, the sequential intervention of other kinases (inositol hexakisphosphate kinase 1-2-3, IP6K1-2-3; in yeast, DIPP = diphosphoinositol polyphosphate phosphohydrolase; inositol hexakisphosphate and diphosphoinositol-pentakisphosphate kinase, PPIP5K) several pyrophosphates (diphosphoinositol pentakisphosphate, IP7 and bis-diphosphoinositol tetrakisphosphate, IP8) are produced. Noticeably, IP6K1 inhibits p53.
Paper: Myo-Inositol and D-Chiro-Inositol as Modulators of Ovary Steroidogenesis: A Narrative Review. Mariano Bizzarri, et al. Nutrients. 2023 Apr;15(8). PMC10145676, F1
Pathway figure: Main metabolic pathways related to myo-inositol transformation inside the cell
